Bll2166 regulon
Xanthobacter autotrophicus Py2, RegPrecise 3

Regulator family: LysR
Regulator locus tag: Xaut_1542
Regulog: Bll2166 - Rhizobiales
Regulator type: Transcription factor
Size: 7 genes in 2 operons
Method: comparative genomics reconstruction; positions are relative to the first gene's start codon

Regulated operons:
- blr2167-tktA-tktB-Xaut_1538-blr2170-blr2171. Site: GATGAACCCAGTTCACC at -1 (score 5.4). Genes: blr2167 (Xaut_1541): putative short chain dehydrogenase/reductase; tktA (Xaut_1540): Transketolase, N-terminal section (EC 2.2.1.1); tktB (Xaut_1539): Transketolase, C-terminal section (EC 2.2.1.1); Xaut_1538: 3-hydroxyisobutyrate dehydrogenase; blr2170 (Xaut_1537): putative TRAP-type C4-dicarboxylate transport system, periplasmic component; blr2171 (Xaut_1536): TRAP-type C4-dicarboxylate transport system, large permease component.
- bll2166. Site: GGTGAACTGGGTTCATC at -27 (score 5.4). Genes: bll2166 (Xaut_1542): Transcriptional regulator, LysR family.
